Organism: Homo sapiens
Type: enzyme
EC: 3.4.19.12
Location: Cytoplasmic
General function: Involved in ubiquitin thiolesterase activity
Specific function: Thiol-dependent hydrolysis of ester, thioester, amide, peptide and isopeptide bonds formed by the C- terminal Gly of ubiquitin (a 76-residue protein attached to proteins as an intracellular targeting signal)
Domains: UCH (PF00443), zf-UBP (PF02148)

## Associated metabolites
Water

## Gene Ontology
Function: cation binding; ubiquitin thiolesterase activity; thiolester hydrolase activity; zinc ion binding; transition metal ion binding; hydrolase activity; catalytic activity; binding; hydrolase activity, acting on ester bonds; metal ion binding; ion binding
Process: metabolic process; catabolic process; macromolecule catabolic process; cellular macromolecule catabolic process; modification-dependent macromolecule catabolic process; modification-dependent protein catabolic process; ubiquitin-dependent protein catabolic process

## References
PMID 15489334, PMID 15772651, PMID 14715245, PMID 15060002

Protein: Ubiquitin carboxyl-terminal hydrolase 51 (gene USP51, UniProt Q70EK9, HMDBP10113); also called Deubiquitinating enzyme 51, Ubiquitin thiolesterase 51, Ubiquitin-specific-processing protease 51